CellML model, repository CardiacModelling/Gamma_0: Alternans and spiral breakup in a human ventricular tissue model

Publication: PMID 16565318

This is the EPICARDIAL CELL VARIANT of the model. This model was created by Penny Noble of Oxford University and is known to read in COR and PCEnv. A stimulus protocol has been added that allows the model to simulate multiple action potentials at 1Hz.
ABSTRACT: Ventricular fibrillation (VF) is one of the main causes of death in the Western world. According to one hypothesis, the chaotic excitation dynamics during VF are the result of dynamical instabilities in action potential duration (APD) the occurrence of which requires that the slope of the APD restitution curve exceeds 1. Other factors such as electrotonic coupling and cardiac memory also determine whether these instabilities can develop. In this paper we study the conditions for alternans and spiral breakup in human cardiac tissue. Therefore, we develop a new version of our human ventricular cell model, which is based on recent experimental measurements of human APD restitution and includes a more extensive description of intracellular calcium dynamics. We apply this model to study the conditions for electrical instability in single cells, for reentrant waves in a ring of cells, and for reentry in two-dimensional sheets of ventricular tissue. We show that an important determinant for the onset of instability is the recovery dynamics of the fast sodium current. Slower sodium current recovery leads to longer periods of spiral wave rotation and more gradual conduction velocity restitution, both of which suppress restitution-mediated instability. As a result, maximum restitution slopes considerably exceeding 1 (up to 1.5) may be necessary for electrical instability to occur. Although slopes necessary for the onset of instabilities found in our study exceed 1, they are within the range of experimentally measured slopes. Therefore, we conclude that steep APD restitution-mediated instability is a potential mechanism for VF in the human heart.
The original paper reference is cited below:
Alternans and spiral breakup in a human ventricular tissue model, K.H.W.J. ten Tusscher, A.V. Panfilov, Sep 2006, American Journal of Physiology, Heart and Circulatory Physiology, 291 3, H1088-1100. PubMed ID: 16565318

Component membrane
  values: C0 = -0.143547 millimolar, R = 8.31447 joule per mole kelvin, T = 310 kelvin, F = 96.4853 coulomb per millimole, Cm = 0.000185 microF, V_c = 0.016404 nanolitre, stim_start = 10 millisecond, stim_period = 1000 millisecond, stim_duration = 1 millisecond, stim_amplitude = 52 picoA per picoF
  i_Stim = {-stim_amplitude if time - floor(time / stim_period) * stim_period >= stim_start and time - floor(time / stim_period) * stim_period <= stim_start + stim_duration; otherwise 0}
  V = F / Cm * V_c * (K_i + Na_i + 2 * Ca_i_tot + 2 * V_sr / V_c * Ca_SR_tot + 2 * V_ss / V_c * Ca_ss_tot - K_o - Ca_o - Na_o - C0)
Component reversal_potentials
  values: P_kna = 0.03
  E_Na = R * T / F * ln(Na_o / Na_i)
  E_K = R * T / F * ln(K_o / K_i)
  E_Ks = R * T / F * ln((K_o + P_kna * Na_o) / (K_i + P_kna * Na_i))
  E_Ca = 0.5 * R * T / F * ln(Ca_o / Ca_i)
Component inward_rectifier_potassium_current
  values: g_K1 = 5.405 nanoS per picoF
  alpha_K1 = 0.1 / (1 + exp(0.06 * (V - E_K - 200)))
  beta_K1 = (3 * exp(0.0002 * (V - E_K + 100)) + exp(0.1 * (V - E_K - 10))) / (1 + exp((-0.5) * (V - E_K)))
  xK1_inf = alpha_K1 / (alpha_K1 + beta_K1)
  i_K1 = g_K1 * xK1_inf * sqrt(K_o / 5.4) * (V - E_K)
Component rapid_time_dependent_potassium_current
  values: g_Kr = 0.153 nanoS per picoF
  i_Kr = g_Kr * sqrt(K_o / 5.4) * Xr1 * Xr2 * (V - E_K)
Component rapid_time_dependent_potassium_current_Xr1_gate
  values: Xr1 = 0.00621
  xr1_inf = 1 / (1 + exp((-26 - V) / 7))
  alpha_xr1 = 450 / (1 + exp((-45 - V) / 10))
  beta_xr1 = 6 / (1 + exp((V + 30) / 11.5))
  tau_xr1 = 1 * alpha_xr1 * beta_xr1
  d(Xr1)/dtime = (xr1_inf - Xr1) / tau_xr1
Component rapid_time_dependent_potassium_current_Xr2_gate
  values: Xr2 = 0.4712
  xr2_inf = 1 / (1 + exp((V + 88) / 24))
  alpha_xr2 = 3 / (1 + exp((-60 - V) / 20))
  beta_xr2 = 1.12 / (1 + exp((V - 60) / 20))
  tau_xr2 = 1 * alpha_xr2 * beta_xr2
  d(Xr2)/dtime = (xr2_inf - Xr2) / tau_xr2
Component slow_time_dependent_potassium_current
  values: g_Ks = 0.392 nanoS per picoF
  i_Ks = g_Ks * Xs^2 * (V - E_Ks)
Component slow_time_dependent_potassium_current_Xs_gate
  values: Xs = 0.0095
  xs_inf = 1 / (1 + exp((-5 - V) / 14))
  alpha_xs = 1400 / sqrt(1 + exp((5 - V) / 6))
  beta_xs = 1 / (1 + exp((V - 35) / 15))
  tau_xs = 1 * alpha_xs * beta_xs + 80
  d(Xs)/dtime = (xs_inf - Xs) / tau_xs
Component fast_sodium_current
  values: g_Na = 14.838 nanoS per picoF
  i_Na = g_Na * m^3 * h * j * (V - E_Na)
Component fast_sodium_current_m_gate
  values: m = 0.00172
  m_inf = 1 / (1 + exp((-56.86 - V) / 9.03))^2
  alpha_m = 1 / (1 + exp((-60 - V) / 5))
  beta_m = 0.1 / (1 + exp((V + 35) / 5)) + 0.1 / (1 + exp((V - 50) / 200))
  tau_m = 1 * alpha_m * beta_m
  d(m)/dtime = (m_inf - m) / tau_m
Component fast_sodium_current_h_gate
  values: h = 0.7444
  h_inf = 1 / (1 + exp((V + 71.55) / 7.43))^2
  alpha_h = {0.057 * exp((-(V + 80)) / 6.8) if V < -40; otherwise 0}
  beta_h = {2.7 * exp(0.079 * V) + 310000 * exp(0.3485 * V) if V < -40; otherwise 0.77 / (0.13 * (1 + exp((V + 10.66) / (-11.1))))}
  tau_h = 1 / (alpha_h + beta_h)
  d(h)/dtime = (h_inf - h) / tau_h
Component fast_sodium_current_j_gate
  values: j = 0.7045
  j_inf = 1 / (1 + exp((V + 71.55) / 7.43))^2
  alpha_j = {((-25428) * exp(0.2444 * V) - 6.948e-06 * exp((-0.04391) * V)) * (V + 37.78) / 1 / (1 + exp(0.311 * (V + 79.23))) if V < -40; otherwise 0}
  beta_j = {0.02424 * exp((-0.01052) * V) / (1 + exp((-0.1378) * (V + 40.14))) if V < -40; otherwise 0.6 * exp(0.057 * V) / (1 + exp((-0.1) * (V + 32)))}
  tau_j = 1 / (alpha_j + beta_j)
  d(j)/dtime = (j_inf - j) / tau_j
Component sodium_background_current
  values: g_bna = 0.00029 nanoS per picoF
  i_b_Na = g_bna * (V - E_Na)
Component L_type_Ca_current
  values: g_CaL = 0.0398 litre per farad second
  i_CaL = {g_CaL * d * f * f2 * fCass * 2 * F * (0.25 * Ca_ss * exp(2 * (V - 15) * F / (R * T)) - Ca_o) * (1 - (V - 15) * F / (R * T)) if abs(2 * (V - 15) / (R * T)) < 1e-07; otherwise g_CaL * d * f * f2 * fCass * 4 * (V - 15) * F^2 / (R * T) * (0.25 * Ca_ss * exp(2 * (V - 15) * F / (R * T)) - Ca_o) / (exp(2 * (V - 15) * F / (R * T)) - 1)}
Component L_type_Ca_current_d_gate
  values: d = 3.373e-05
  d_inf = 1 / (1 + exp((-8 - V) / 7.5))
  alpha_d = 1.4 / (1 + exp((-35 - V) / 13)) + 0.25
  beta_d = 1.4 / (1 + exp((V + 5) / 5))
  gamma_d = 1 / (1 + exp((50 - V) / 20))
  tau_d = 1 * alpha_d * beta_d + gamma_d
  d(d)/dtime = (d_inf - d) / tau_d
Component L_type_Ca_current_f_gate
  values: f = 0.7888
  f_inf = 1 / (1 + exp((V + 20) / 7))
  tau_f = 1102.5 * exp((-(V + 27)^2) / 225) + 200 / (1 + exp((13 - V) / 10)) + 180 / (1 + exp((V + 30) / 10)) + 20
  d(f)/dtime = (f_inf - f) / tau_f
Component L_type_Ca_current_f2_gate
  values: f2 = 0.9755
  f2_inf = 0.67 / (1 + exp((V + 35) / 7)) + 0.33
  tau_f2 = 562 * exp((-(V + 27)^2) / 240) + 31 / (1 + exp((25 - V) / 10)) + 80 / (1 + exp((V + 30) / 10))
  d(f2)/dtime = (f2_inf - f2) / tau_f2
Component L_type_Ca_current_fCass_gate
  values: fCass = 0.9953
  fCass_inf = 0.6 / (1 + (Ca_ss / 0.05)^2) + 0.4
  tau_fCass = 80 / (1 + (Ca_ss / 0.05)^2) + 2
  d(fCass)/dtime = (fCass_inf - fCass) / tau_fCass
Component calcium_background_current
  values: g_bca = 0.000592 nanoS per picoF
  i_b_Ca = g_bca * (V - E_Ca)
Component transient_outward_current
  values: g_to = 0.294 nanoS per picoF
  i_to = g_to * r * s * (V - E_K)
Component transient_outward_current_s_gate
  values: s = 0.999998
  s_inf = 1 / (1 + exp((V + 20) / 5))
  tau_s = 85 * exp((-(V + 45)^2) / 320) + 5 / (1 + exp((V - 20) / 5)) + 3
  d(s)/dtime = (s_inf - s) / tau_s
Component transient_outward_current_r_gate
  values: r = 2.42e-08
  r_inf = 1 / (1 + exp((20 - V) / 6))
  tau_r = 9.5 * exp((-(V + 40)^2) / 1800) + 0.8
  d(r)/dtime = (r_inf - r) / tau_r
Component sodium_potassium_pump_current
  values: P_NaK = 2.724 picoA per picoF, K_mk = 1 millimolar, K_mNa = 40 millimolar
  i_NaK = P_NaK * K_o / (K_o + K_mk) * Na_i / (Na_i + K_mNa) / (1 + 0.1245 * exp((-0.1) * V * F / (R * T)) + 0.0353 * exp((-V) * F / (R * T)))
Component sodium_calcium_exchanger_current
  values: K_NaCa = 1000 picoA per picoF, K_sat = 0.1, alpha = 2.5, gamma = 0.35, Km_Ca = 1.38 millimolar, Km_Nai = 87.5 millimolar
  i_NaCa = K_NaCa * (exp(gamma * V * F / (R * T)) * Na_i^3 * Ca_o - exp((gamma - 1) * V * F / (R * T)) * Na_o^3 * Ca_i * alpha) / ((Km_Nai^3 + Na_o^3) * (Km_Ca + Ca_o) * (1 + K_sat * exp((gamma - 1) * V * F / (R * T))))
Component calcium_pump_current
  values: g_pCa = 0.1238 picoA per picoF, K_pCa = 0.0005 millimolar
  i_p_Ca = g_pCa * Ca_i / (Ca_i + K_pCa)
Component potassium_pump_current
  values: g_pK = 0.0146 nanoS per picoF
  i_p_K = g_pK * (V - E_K) / (1 + exp((25 - V) / 5.98))
Component calcium_dynamics
  values: Ca_i = 0.000106106 millimolar, Ca_o = 2 millimolar, Ca_SR = 3.56284 millimolar, Ca_ss = 0.000220921 millimolar, R_prime = 0.986743, k1_prime = 0.15 per millimolar2 per millisecond, k2_prime = 0.045 per millimolar per millisecond, k3 = 0.06 per millisecond, k4 = 0.005 per millisecond, EC = 1.5 millimolar, max_sr = 2.5, min_sr = 1, V_rel = 0.102 per millisecond, V_xfer = 0.0038 per millisecond, K_up = 0.00025 millimolar, V_leak = 0.00036 per millisecond, Vmax_up = 0.006375 millimolar per millisecond, Buf_c = 0.2 millimolar, K_buf_c = 0.001 millimolar, Buf_sr = 10 millimolar, K_buf_sr = 0.3 millimolar, Buf_ss = 0.4 millimolar, K_buf_ss = 0.00025 millimolar, V_sr = 0.001094 nanolitre, V_ss = 5.468e-05 nanolitre
  i_rel = V_rel * O * (Ca_SR - Ca_ss)
  i_up = Vmax_up / (1 + K_up^2 / Ca_i^2)
  i_leak = V_leak * (Ca_SR - Ca_i)
  i_xfer = V_xfer * (Ca_ss - Ca_i)
  O = k1 * Ca_ss^2 * R_prime / (k3 + k1 * Ca_ss^2)
  d(R_prime)/dtime = (-k2) * Ca_ss * R_prime + k4 * (1 - R_prime)
  k1 = k1_prime / kcasr
  k2 = k2_prime * kcasr
  kcasr = max_sr - (max_sr - min_sr) / (1 + (EC / Ca_SR)^2)
  Ca_i_bufc = 1 / (1 + Buf_c * K_buf_c / (Ca_i + K_buf_c)^2)
  Ca_sr_bufsr = 1 / (1 + Buf_sr * K_buf_sr / (Ca_SR + K_buf_sr)^2)
  Ca_ss_bufss = 1 / (1 + Buf_ss * K_buf_ss / (Ca_ss + K_buf_ss)^2)
  Ca_i_tot = Ca_i + Ca_i * Buf_c / (Ca_i + K_buf_c)
  Ca_ss_tot = Ca_ss + Ca_ss * Buf_ss / (Ca_ss + K_buf_ss)
  Ca_SR_tot = Ca_SR + Ca_SR * Buf_sr / (Ca_SR + K_buf_sr)
  d(Ca_i)/dtime = Ca_i_bufc * ((i_leak - i_up) * V_sr / V_c + i_xfer - (i_b_Ca + i_p_Ca - 2 * i_NaCa) * Cm / (2 * V_c * F))
  d(Ca_SR)/dtime = Ca_sr_bufsr * (i_up - (i_rel + i_leak))
  d(Ca_ss)/dtime = Ca_ss_bufss * ((-1) * i_CaL * Cm / (2 * V_ss * F) + i_rel * V_sr / V_ss - i_xfer * V_c / V_ss)
Component sodium_dynamics
  values: Na_i = 10.1208 millimolar, Na_o = 140 millimolar
  d(Na_i)/dtime = (-1) * (i_Na + i_b_Na + 3 * i_NaK + 3 * i_NaCa) / (V_c * F) * Cm
Component potassium_dynamics
  values: K_i = 135.38 millimolar, K_o = 5.4 millimolar
  d(K_i)/dtime = (-1) * (i_K1 + i_to + i_Kr + i_Ks + i_p_K + i_Stim - 2 * i_NaK) / (V_c * F) * Cm